Class: catalytic receptor

Members:
1. MET proto-oncogene, receptor tyrosine kinase: MET (MET proto-oncogene, receptor tyrosine kinase)
2. macrophage stimulating 1 receptor: MST1R (macrophage stimulating 1 receptor)

Target family: Type X RTKs: HGF (hepatocyte growth factor) receptor family